L-cysteine biosynthesis in Staphylococcus aureus (strain Mu50 / ATCC 700699)

Class: Amino-acid biosynthesis

Sub-pathway: L-cysteine from L-serine
Step 1 of 2: Serine acetyltransferase, gene cysE (SAV0529), UniProt P67764, EC 2.3.1.30
  L-serine + acetyl-CoA = O-acetyl-L-serine + CoA [RHEA:24560]
  Location: Cytoplasm
Step 2 of 2: Cysteine synthase, gene cysK (SAV0513), UniProt P63870, EC 2.5.1.47
  O-acetyl-L-serine + hydrogen sulfide = L-cysteine + acetate [RHEA:14829]
  Cofactors: pyridoxal 5'-phosphate
